Organism: Homo sapiens
Source: DisGeNet, disease

Members (10):
- CTLA4, CXCL10, CXCL9, CXCR3, IKZF4, IL2RA, PRDX5, RAET1L, STX17, ULBP3

Category: Alopecia Areata